AKR1A1 (Homo sapiens): relations recorded in Comparative Toxicogenomics Database
Gene-to-gene relations here were derived automatically, often by joining two papers through a shared chemical. They need not mean that one gene acts on the other.

AKR1A1 catalyses a step that follows the step catalysed by ABCB1 [PMID 9815696, 10617675, 12526924, 15861398, 18276838, 18322072 and 4 more]; ABCC1 [PMID 12088114, 15041471, 15498506, 18276838, 18322072, 35972551]; ABCG2 [PMID 18276838, 18322072, 19232821, 35972551]; AKR1B1 [PMID 1537826, 9823300, 12071861, 18276838, 37257577]; CYP1A1 [PMID 15720144, 19879933, 21910479]; CYP1A2 [PMID 10510318, 29763686, 33253783]; CYP1B1 [PMID 15720144, 19879933, 21910479]; CYP3A4 [PMID 2509067, 15720144, 21910479]; NPC1 [PMID 16174794, 18276838, 18322072]; SLC22A4 [PMID 18276838, 37453608]; SLC22A5 [PMID 18276838, 37453608]; SLC29A4 [PMID 18276838, 37453608]; SLC9A1 [PMID 2536298, 2581505, 7631746, 8199403, 8595899, 10444453 and 4 more]; TP53 [PMID 15720144, 21910479, 29471073].
AKR1A1 controls consumption of 1,2-naphthoquinone [PMID 10510318]; 16-Ketoestrone [PMID 10510318]; 4-formylbenzoic acid [PMID 10510318]; 4-hydroxynon-2-enal [PMID 10510318]; 4-nitrobenzaldehyde [PMID 10510318]; 9,10-phenanthroquinone [PMID 21910479]; Benzo[a]pyrene-7,8-diol [PMID 15720144, 21910479]; D-Glucuronic acid [PMID 10510318, 29763686]; Glucuronic Acid [PMID 10510318, 29763686]; Phenylglyoxal [PMID 10510318]; acrolein [PMID 10510318]; benzo[a]pyrene-7,8-dione [PMID 21910479]; daunorubicin [PMID 18276838, 18322072]; doxorubicin [PMID 18276838, 18322072]; hexane-2,3-dione [PMID 10510318]; methylglyoxal [PMID 1537826, 9823300, 10510318, 12071861, 29763686]; succinic semialdehyde [PMID 10510318, 21276435].
AKR1A1 controls production of 13-dihydrodaunorubicin [PMID 18276838]; benzo[a]pyrene-7,8-dione [PMID 15720144, 16411658, 22394341, 23162467]; doxorubicinol [PMID 18276838].
AKR1A1 has its expression controlled by INS [PMID 28628672].
AKR1A1 has its state changed by ABCC1 [PMID 12018890, 23052202, 26598702]; AQP9 [PMID 15336539, 16968895, 19100828, 23563754, 25953102, 26598702]; ATOX1 [PMID 15359738, 32278528]; ATP7A [PMID 11350187, 14985339, 15359738, 15467011, 15923132, 21336677 and 5 more]; ATP7B [PMID 15359738, 16549536, 24368744, 24522273, 32278528]; CLDN3 [PMID 15359738, 23053666]; CLDN4 [PMID 15359738, 23053666]; CSF3 [PMID 22940758, 26598702]; MTHFR [PMID 15359738, 24583748]; OGA; SCO1 [PMID 15359738, 21563821]; SCO2 [PMID 15359738, 21563821, 23345593]; SELENBP1 [PMID 15359738, 23720494]; SLC2A1 [PMID 17064664, 26598702]; SLC31A1 [PMID 15359738, 25594011, 32278528]; SLC31A2 [PMID 15359738, 24522273]; SMIM1 [PMID 15359738, 23720494].
AKR1A1 is affected by 17beta-hydroxy-17-methylestra-4,9,11-trien-3-one [PMID 17152098]; 2,2',4,4'-Tetrabromodiphenyl ether [PMID 31675489]; 3-isobutyl-1-methyl-7H-xanthine [PMID 28628672]; 3-methylcholanthrene [PMID 9973208]; 4,4'-sulfonyldiphenol [PMID 34186270]; Arsenic Trioxide [PMID 26598702]; Copper; NAD [PMID 15720144]; NADP [PMID 15720144]; Yessotoxin [PMID 30679557]; aflatoxin B1 [PMID 27153756]; arecoline [PMID 17682004]; aristolochic acid A [PMID 33212167]; atrazine [PMID 22378314, 25929836]; benzo[a]pyrene [PMID 27901495, 32234424]; benzo[a]pyrene diol epoxide I [PMID 19150397]; benzo[a]pyrene-7,8-dione [PMID 9973208]; beta-naphthoflavone [PMID 9973208]; bisphenol A [PMID 34186270, 37567409]; bisphenol F [PMID 28628672, 34186270]; cadmium atom [PMID 35301059]; cadmium dichloride [PMID 24527689]; carbamazepine [PMID 25979313]; chenodeoxycholic acid [PMID 32152650]; cisplatin [PMID 27392435].
AKR1A1 is affected by cobalt dichloride [PMID 19376846]; copper(II) sulfate [PMID 19549813]; cyclosporin A [PMID 32152650]; deoxycholic acid [PMID 32152650]; dexamethasone [PMID 28628672]; diuron [PMID 35967413]; enzyme inhibitor [PMID 23301498]; glycidyl methacrylate [PMID 36641056]; glycochenodeoxycholic acid [PMID 32152650]; glycocholic acid [PMID 32152650]; glycodeoxycholic acid [PMID 32152650]; hydralazine [PMID 17183730]; indometacin [PMID 28628672]; isotretinoin [PMID 20436886]; ivermectin [PMID 32959892]; ochratoxin A [PMID 32905824]; phenobarbital [PMID 19159669, 19768707]; sodium dichromate [PMID 17685462]; torkinib [PMID 30679557]; urethane [PMID 28818685]; valproic acid [PMID 17183730, 17292431, 25979313]; zoledronic acid [PMID 24714768].